HFPO4 compound
Mus musculus, Comparative Toxicogenomics Database, MeSH C000625836

HFPO4 compound results in increased expression of mRNA:
- Abcc4, Acot1, Acot2, Acot6, Acox1, Adra2a, Aldh3a2, Aqp3, Atp10d, Bhlhb9, Cd36, Cidec, Clstn3, Cox6b2, Csf2rb, Cyfip2, Cyp1b1, Cyp26b1, Cyp2a22, Cyp2a4, Cyp2a5, Cyp2b10, Cyp2b13, Cyp2b9, Cyp2c29, Cyp2c55, Cyp2c65, Cyp3a11, Cyp3a16, Cyp3a44, Cyp3a59, Cyp4a12b, Cyp4a14, Cyp4a31, Cyp4a32, Dab1, Defb1, Dgkh, Ehd4, Ehhadh, Enc1, Eps8, Fabp4, Sack1f, Fzd6, Gal3st1, Golm2, Gucy2c, Hao2, Hsd17b11, Id1, Il1rn, Krt23, Lbh, Lepr, Lpar3, Ly6d, Med12l, Miga1, Mlkl, Mogat1, Mtnr1a, Myo15b, Npnt, Nrp2, P2ry14, Pctp, Pdk4, Pknox2, Pltp, Pmm1, Prex2, Prrg4, Retsat, Rfx4, Scd1, Serpine1, Slc27a1, Slc35f2, Slc6a4, St6galnac2, Synpo, Trpm4, Ucp2, Unc79, Vldlr, Zfp810, Zkscan7 (PMID 27553808)

HFPO4 compound results in decreased expression of mRNA:
- Adgrv1, Arl4d, Bcl6, Cadm4, Ces1b, Ces1c, Col27a1, Cyp21a1, Cyp27a1, Cyp2c67, Cyp2c68, Cyp2c70, Cyp2d22, Cyp2d40, Cyp2e1, Cyp2f2, Cyp2u1, Cyp39a1, Cyp4f14, Cyp7b1, Gask1a, H2-T13, H2-T23, Hsd3b2, Mug2, Mup21, Mup3, Nhlh2, Nr4a1, Obp2a, Ppp1r3b, Ptgds, Rgs16, Sdr9c7, Serpina12, Slc25a25, Socs2 (PMID 27553808)

HFPO4 compound results in increased expression of protein:
- Gpt (PMID 27553808)

Effects on cell and tissue processes:
- HFPO4 compound results in increased leukocyte migration involved in inflammatory response, in Liver (PMID 27553808)
- HFPO4 compound results in increased lipid droplet formation, in Hepatocytes (PMID 27553808)
- HFPO4 compound results in increased positive regulation of cell size, in Hepatocytes (PMID 27553808)
